Relations of Homo sapiens LINC01878 in Comparative Toxicogenomics Database, through Pathway Commons

LINC01878 is affected by aflatoxin B1 [PMID 30157460].